MNXR204931: reaction in the MetaNetX namespace

Reaction: heptaglutamyl folate (DHF) (MNXM1560298) + H2O (WATER) = Hexaglutamyl folate (MNXM56392) + L-glutamate (MNXM741173)
Not balanced or not checked.
Compounds:
- heptaglutamyl folate (DHF) (MNXM1560298; vmhM:7dhf), C49H55N13O24, charge -8, SMILES [H]/N=C1\N=C([O-])C2=C(NCC(CNC3=CC=C(C(=O)N(C(=O)CCC(N)C(=O)[O-])C(C(=O)CCC(N)C(=O)[O-])(C(=O)OC(=O)CCC(N)C(=O)[O-])C(C(=O)CCC(N)C(=O)[O-])(C(=O)CCC(N)C(=O)[O-])C(C(=O)[O-])C(=O)CCC(N)C(=O)[O-])C=C3)=N2)N1
- H2O (WATER; mnx:WATER), H2O, charge 0, SMILES [H]O[H]
- Hexaglutamyl folate (MNXM56392; hmdb:HMDB0006563), C44H54N12O21, charge 0, SMILES NC1=NC(=O)C2=C(N=CC(CNC3=CC=C(C(=O)N(C(=O)CC[C@H](N)C(=O)O)[C@](C(=O)CC[C@H](N)C(=O)O)(C(=O)OC(=O)CC[C@H](N)C(=O)O)C(CC(=O)O)(C(=O)CC[C@H](N)C(=O)O)C(=O)CC[C@H](N)C(=O)O)C=C3)=N2)N1
- L-glutamate (MNXM741173; chebi:29985), C5H8NO4, charge -1, SMILES [NH3+][C@@H](CCC(=O)[O-])C(=O)[O-]

The same reaction in each source database:
- VMH GGH_7DHFe: Water + heptaglutamyl folate (DHF) => L-glutamate + hexaglutamyl folate (DHF)
- VMH GGH_7DHFl: Water + heptaglutamyl folate (DHF) => hexaglutamyl folate (DHF) + L-glutamate
